Calpain-1 and calpain-2: the yin and yang of synaptic plasticity and neurodegeneration
Calpain-1 and calpain-2: the yin and yang of synaptic plasticity and neurodegeneration. Michel Baudry, et al. Trends Neurosci. ;39(4):235-245. PMC4818674, Figure 1

Calpain-1 is rapidly stimulated by the calcium influx generated by NMDA receptor activation, resulting in spectrin and PHLPP1β (SCOP) degradation. Rapid calpain-1 activation triggers a number of different signaling pathways, including cytoskeleton reorganization due to spectrin and RhoA truncation, and the ERK pathway through PHLPP1β degradation. In the following minutes, calpain-2 is in turn phosphorylated and stimulated through BDNF-mediated ERK activation; this leads to PTEN degradation, mTOR activation and stimulation of the synthesis of a number of proteins with mRNAs located in dendrites, including PHLPP1β and RhoA. Restoration of normal PHLPP1β levels inhibits ERK, thereby terminating the induction process for LTP.

Automatic matches of the figure's words to Homo sapiens gene names (unchecked): PTEN, RHOA, MTOR
